ADP-ribosylation factor-binding protein GGA1 (gene GGA1, UniProt Q9UJY5, HMDBP08420, locus 22q13.31); also called Gamma-adaptin-related protein 1, Golgi-localized, gamma ear-containing, ARF-binding protein 1

Organism: Homo sapiens
Location: Peripheral membrane protein; Peripheral membrane protein; Endosome membrane; Golgi apparatus; trans-Golgi network membrane
General function: Involved in protein binding
Specific function: Plays a role in protein sorting and trafficking between the trans-Golgi network (TGN) and endosomes. Mediates the ARF- dependent recruitment of clathrin to the TGN and binds ubiquitinated proteins and membrane cargo molecules with a cytosolic acidic cluster-dileucine (AC-LL) motif
Domains: Alpha_adaptinC2 (PF02883), GAT (PF03127), VHS (PF00790)

Associated metabolites:
Guanosine triphosphate

Gene Ontology:
Component: clathrin adaptor complex; ap-type membrane coat adaptor complex; membrane coat; cell part; intracellular part; macromolecular complex; protein complex; cytoplasmic part; golgi apparatus part; intracellular
Function: protein binding; binding
Process: protein transport; transport; establishment of localization; intracellular protein transport; vesicle-mediated transport

References:
PMID 14702039, PMID 15489334, PMID 10591208, PMID 19413330, PMID 17525332, PMID 17974005, PMID 16959974, PMID 11387475, PMID 14567678, PMID 10749927, PMID 10747089, PMID 10747088, PMID 10814529, PMID 11301005, PMID 11390366, PMID 11950392, PMID 11821067, PMID 12060753, PMID 12505986, PMID 12578827, PMID 12538641, PMID 14638859, PMID 12808037, PMID 14660606, PMID 14665628, PMID 15143060, PMID 15039775, PMID 11859376, PMID 12679809, PMID 12858163